Data on one enzyme class from the literature (BRENDA) (part 2 of 4)
Reaction: a (2S)-flavan-4-one + 2-oxoglutarate + O2 = a (2R,3R)-dihydroflavonol + succinate + CO2
Natural substrates and products in Sambucus nigra: two different protocols for enzyme preparation from eight fruit species [Halbwirth 2009]; naringenin + O2 + 2-oxoglutarate -> dihydrokaempferol + succinate + CO2 (0.046 nmol 14C-labeled substrate, 3.48 mM 2-oxoglutarate, 5 mM FeSO4 * 7 H2O, buffer (0.1 M Tris/HCl, pH 7.5, containing 0.4% sodium ascorbate)) [Halbwirth 2009]
Substrates and products in Sambucus nigra: naringenin + 2-oxoglutarate + O2 -> (2R,3R)-dihydrokaempferol + succinate + CO2 [Halbwirth 2009]
Cofactors in Sambucus nigra: 2-oxoglutarate [Halbwirth 2009]; ascorbate [Halbwirth 2009]; heme [Halbwirth 2009]
Metals and ions in Sambucus nigra: Fe2+ [Halbwirth 2009]
Specific activity in Sambucus nigra: 0.0000026 µmol/min/mg (unripe fruit: 43 nkat/kg total protein (enzyme extraction protocol 2)) [Halbwirth 2009]; 0.0000038 µmol/min/mg (flower: 64 nkat/kg total protein (enzyme extraction protocol 1)) [Halbwirth 2009]; 0.000015 µmol/min/mg (unripe fruit: 242 nkat/kg total protein (enzyme extraction protocol 1)) [Halbwirth 2009]; 0.000028 µmol/min/mg (flower: 46 nkat/kg total protein (enzyme extraction protocol 2)) [Halbwirth 2009]; 0.000029 µmol/min/mg (ripe fruit: 484 nkat/kg total protein (enzyme extraction protocol 2)) [Halbwirth 2009]; 0.000041 µmol/min/mg (leaves: 690 nkat/kg total protein (enzyme extraction protocol 1), no activity with enzyme extraction protocol 2) [Halbwirth 2009]; 0.000041 µmol/min/mg (ripe fruit: 688 nkat/kg total protein (enzyme extraction protocol 1)) [Halbwirth 2009]
Source tissue in Sambucus nigra: flower [Halbwirth 2009]; fruit [Halbwirth 2009]; fruit (ripe and unripe (50% size, uncolored)) [Halbwirth 2009]; leaf [Halbwirth 2009]; leaf (young, enrolling leaves) [Halbwirth 2009]; protein content of the enzyme in the different plants and tissue preparations obtained with two different protocols [Halbwirth 2009]
Purification in Sambucus nigra: shock frozen fruits are ground in a mill, leaves are ground in liquid nitrogen in a mortar, protocol 1: plant material is homogenized in a mortar with quartz sand and Polyclar AT with extraction buffer (0.1 M Tris-HCl, pH 7.5, containing 0.4% sodium ascorbate) and centrifuged, or protocol 2 (optimized for polyphenol-rich tissues): plant material is homogenized with Polyclar AT in a mortar, transferred to a falcon tube containing Dowex in buffer (0.7 M KH2PO4/K2HPO4, pH 8.0, containing 0.4 M sucrose, 0.4 M sodium ascorbate, 1 mM CaCl2, 30mM EDTA, 50 mM cysteine, 50 mM DIECA, 1.5% PEG 20000, and 0.1% BSA, kept under nitrogen atmosphere after removing oxygen by boiling), homogenate is filtered (glass wool) and centrifuged, supernatants obtained with both protocols are cleared of low molecular compounds by a Sephadex G25 gel chromatography column [Halbwirth 2009]
Substrates and products in Albuca bracteata: (2S)-naringenin + 2-oxoglutarate + O2 -> (2R,3R)-dihydrokaempferol + succinate + CO2 [Sun 2019]; (S)-eriodictyol + 2-oxoglutarate + O2 -> dihydroquercetin + succinate + CO2 [Sun 2019]; (S)-homoeriodictyol + 2-oxoglutarate + O2 -> 3'-O-methyltaxifolin + succinate + CO2 [Sun 2019]; (S)-pinocembrin + 2-oxoglutarate + O2 -> pinobanksin + succinate + CO2 [Sun 2019]
Metals and ions in Albuca bracteata: Fe2+ (the flavanone 3beta-hydroxylase activity of OcFLS1 and OcFLS2 does not absolutely require iron. However, the presence of sufficient Fe2+ is conducive to successive catalysis of flavanones to flavonols) [Sun 2019]
KM in Albuca bracteata: 0.03757 mM for (2S)-naringenin (pH 6.0, 20°C) [Sun 2019]; 0.11 mM for (2S)-naringenin (pH 6.0, 20°C) [Sun 2019]
Source tissue in Albuca bracteata: bulb [Sun 2019]; flower [Sun 2019]; leaf (high expression) [Sun 2019]
pH optimum in Albuca bracteata: 6 [Sun 2019]
pH range in Albuca bracteata: 5-9 (pH 5.0: about 40% of maximal activity, pH 9.0: about 50% of maximal activity) [Sun 2019]; 5-8 (pH 5.0: about 75% of maximal activity, pH 8.0: about 40% of maximal activity) [Sun 2019]
Temperature optimum in Albuca bracteata: 20 °C [Sun 2019]
Temperature range in Albuca bracteata: 43 °C (0°C: about 80% of maximal activity, 45°C: about 75% of maximal activity) [Sun 2019]; 5-50 °C (5°C: about 90% of maximal activity, 50°C: about 50% of maximal activity) [Sun 2019]
Cloning in Albuca bracteata: expression in Escherichia coli Transetta (DE3) [Sun 2019]
Natural substrates and products in Matthiola incana: naringenin + 2-oxoglutarate + O2 -> (2R,3R)-dihydrokaempferol + succinate + CO2 (enzyme is involved in anthocyanin biosynthesis) [Dangelmayr 1983]; naringenin + 2-oxoglutarate + O2 -> (2R,3R)-dihydrokaempferol + succinate + CO2 (enzyme is involved in anthocyanin pathway) [Dangelmayr 1983]
Substrates and products in Matthiola incana: (2S)-naringenin + 2-oxoglutarate + O2 -> (2R,3R)-dihydrokaempferol + succinate + CO2 [Forkmann 1980]; eriodictyol + 2-oxoglutarate + O2 -> (2R,3R)-dihydroquercetin + succinate + CO2 [Forkmann 1980]
Metals and ions in Matthiola incana: Fe2+ (required) [Forkmann 1980]
Activators (+) in Matthiola incana: ascorbate (required) [Forkmann 1980]
Inhibitors (-) in Matthiola incana: diethyldicarbonate (0.5 mM, 15% inhibition; slight) [Forkmann 1980]; diethyldithiocarbamate (2 mM, complete inhibition) [Forkmann 1980]; EDTA (1 mM, 75% inhibition) [Forkmann 1980]; KCN (5 mM, complete inhibition) [Forkmann 1980]; p-chloromercuribenzoate (0.1 mM, 5% inhibition) [Forkmann 1980]; diethyldicarbonate [Britsch 1993]
Localisation in Matthiola incana: soluble [Forkmann 1980]
Source tissue in Matthiola incana: bud [Dangelmayr 1983]; flower [Dangelmayr 1983, Forkmann 1980]; nodule [Dangelmayr 1983]; root [Dangelmayr 1983]; flower bud [Britsch 1993]
Subunits in Matthiola incana: x * 40000, calculation from nucleotide sequence [Britsch 1993]
Molecular weight in Matthiola incana: 40000 Da (x * 40000, calculation from nucleotide sequence) [Britsch 1993]
Substrates and products in Glycine max: (2S)-naringenin + 2-oxoglutarate + O2 -> (2R,3R)-dihydrokaempferol + succinate + CO2 (90% of the activity with eriodictyol) [Kim 2008a]; 3'-methoxy eriodictyol + 2-oxoglutarate + O2 -> ? + succinate + CO2 (16% of the activity with eriodictyol) [Kim 2008a]; 4'-methoxy eriodictyol + 2-oxoglutarate + O2 -> ? + succinate + CO2 (56% of the activity with eriodictyol) [Kim 2008a]; eriodictyol + 2-oxoglutarate + O2 -> (2R,3R)-dihydroquercetin + succinate + CO2 [Kim 2008a]; (2S)-naringenin + 2-oxoglutarate + O2 -> (2R,3R)-dihydrokaempferol + succinate + CO2 (F3H) [Cheng 2009]
Metals and ions in Glycine max: Iron [Kim 2008a]
KM in Glycine max: 0.087 mM for eriodictyol (pH 8.0, 37°C) [Kim 2008a]
Function in Glycine max: evolution (no significant genetic differentiation is found between cultivated soybean, Glycine max, and its wild relative, Glycine soja, in the target gene, despite of considering bottleneck and founder effect during domestication. The F3H gene might have experienced gene introgressions or diversifying selection events during domestication process, gene F3H2 appears to evolve under positive selection and enjoy a faster evolutionary rate) [Cheng 2013]; physiological function (flavanone 3-hydroxylase is involved in the biosynthesis of flavonoids, which play diverse roles in stress responses) [Cheng 2013]
Subunits in Glycine max: x * 42700, calculated, x * 68000, SDS-PAGE of fusion protein with glutathione S-transferase [Kim 2008a]
Molecular weight in Glycine max: 42700 Da (x * 42700, calculated, x * 68000, SDS-PAGE of fusion protein with glutathione S-transferase) [Kim 2008a]; 68000 Da (x * 42700, calculated, x * 68000, SDS-PAGE of fusion protein with glutathione S-transferase) [Kim 2008a]
Cloning in Glycine max: expression in Escherichia coli [Kim 2008a]; cloned into the pGEM T-easy plasmid vector and transformed into DH5alpha Escherichia coli competent cells [Cheng 2009]; gene F3H2, genotyping in Glycine max cultivars and accessions, phylogenetic analysis [Cheng 2013]
Application in Glycine max: agriculture (the aim is to identify the soybean mosaic virus resistance associated single nucleotide polymorphism in the IFS1, IFS2 and F3H gene by association mapping in order to develop valuable genetic markers for future soybean mosaic virus resistance breeding efforts in soybean) [Cheng 2009]
Natural substrates and products in Camellia sinensis: a (2S)-flavan-4-one + 2-oxoglutarate + O2 -> a (2R,3R)-dihydroflavonol + succinate + CO2 [Mahajan 2014]; eriodictyol + 2-oxoglutarate + O2 -> dihydroquercetin + succinate + CO2 [Mahajan 2014]; naringenin + 2-oxoglutarate + O2 -> dihydrokaempferol + succinate + CO2 [Mahajan 2014]; (2S)-naringenin + 2-oxoglutarate + O2 -> (2R,3R)-dihydrokaempferol + succinate + CO2 [Singh 2008b]
Substrates and products in Camellia sinensis: (2S)-naringenin + 2-oxoglutarate + O2 -> (2R,3R)-dihydrokaempferol + succinate + CO2 (reaction is stereospecific) [Singh 2008a]
Specific activity in Camellia sinensis: 0.032 µmol/min/mg [Singh 2008a]; 32000 µmol/min/mg (pH 7.0, 25°C) [Singh 2008b]
Function in Camellia sinensis: metabolism (flavanone 3-hydroxylase (F3H) of the flavonoid pathway catalyzes the stereospecific hydroxylation of (2S)-naringenin and (2S)-eriodictyol to form (2R,3R)-dihydrokaempferol and (2R,3R)-dihydroquercetin, respectively. These dihydroflavonols serve as intermediates for the biosynthesis of flavan-3-ols. Enzyme F3H plays a pivotal role in regulation of biosynthesis of flavan-3-ols in Camellia sinensis) [Mahajan 2014]
Expression in Camellia sinensis: down-regulated (expression is down-regulated in response to drought, abscisic acid and gibberellic acid treatment) [Singh 2008b]; up-regulated (expression is up-regulated in response to wounding) [Singh 2008b]
Source tissue in Camellia sinensis: leaf (positive correlation between the concentration of catechins and the expression of flavonol 3-hydroxylase in different developmental stages. Expression is down-regulated in response to drought and gibberellic acid treatment, but up-regulated in response to wounding) [Singh 2008a]; leaf [Mahajan 2014]; leaf (positive correlation between the concentration of catechins and F3H expression in leaves of different developmental stages) [Singh 2008b]
Subunits in Camellia sinensis: x * 41464, calculated [Singh 2008b]
pI in Camellia sinensis: 5.6 (calculated) [Singh 2008b]
Cloning in Camellia sinensis: expression in Escherichia coli [Singh 2008a, Singh 2008b]; overexpression of the Camellia sinensis flavanone 3-hydroxylase gene in leaves of transgenic Nicotiana tabacum cv. Xanthi confers tolerance to salt stress and pathogenic fungus Alternaria solani, transformation via Agrobacterium tumefaciens strain LBA4404 containing pCAMBIA-F3H. A decrease in pectin methyl esterase (PME) activity and increase in pectin methyl esterification is also observed in CsF3H transgenic tobacco plants. Transcript expression analysis, and analysis of trangenic PME activity in flavonoid (epigallocatechin)-exposed and -unexposed seedlings, and in seedlings exposed to salt [Mahajan 2014]
Natural substrates and products in Prunus avium: two different protocols for enzyme preparation from eight fruit species [Halbwirth 2009]; naringenin + O2 + 2-oxoglutarate -> dihydrokaempferol + succinate + CO2 (0.046 nmol 14C-labeled substrate, 3.48 mM 2-oxoglutarate, 5 mM FeSO4 * 7 H2O, buffer (0.1 M Tris-HCl, pH 7.5, containing 0.4% sodium ascorbate)) [Halbwirth 2009]
Substrates and products in Prunus avium: naringenin + 2-oxoglutarate + O2 -> (2R,3R)-dihydrokaempferol + succinate + CO2 [Halbwirth 2009]
Cofactors in Prunus avium: 2-oxoglutarate [Halbwirth 2009]; ascorbate [Halbwirth 2009]; heme [Halbwirth 2009]
Metals and ions in Prunus avium: Fe2+ [Halbwirth 2009]
Specific activity in Prunus avium: 0.000021 µmol/min/mg (ripe fruit: 357 nkat/kg total protein (enzyme extraction protocol 2)) [Halbwirth 2009]; 0.000036 µmol/min/mg (leaves: 606 nkat/kg total protein (enzyme extraction protocol 2)) [Halbwirth 2009]; 0.000045 µmol/min/mg (leaves: 758 nkat/kg total protein (enzyme extraction protocol 1)) [Halbwirth 2009]; 0.000056 µmol/min/mg (ripe fruit: 932 nkat/kg total protein (enzyme extraction protocol 1)) [Halbwirth 2009]
Source tissue in Prunus avium: fruit [Halbwirth 2009]; fruit (ripe fruit) [Halbwirth 2009]; leaf [Halbwirth 2009]; leaf (young, enrolling leaves) [Halbwirth 2009]; protein content of the enzyme in the different plants and tissue preparations obtained with two different protocols [Halbwirth 2009]
Purification in Prunus avium: shock frozen fruits are ground in a mill, leaves are ground in liquid nitrogen in a mortar, protocol 1: plant material is homogenized in a mortar with quartz sand and Polyclar AT with extraction buffer (0.1 M Tris-HCl, pH 7.5, containing 0.4% sodium ascorbate) and centrifuged, or protocol 2 (optimized for polyphenol-rich tissues): plant material is homogenized with Polyclar AT in a mortar, transferred to a falcon tube containing Dowex in buffer (0.7 M KH2PO4/K2HPO4, pH 8.0, containing 0.4 M sucrose, 0.4 M sodium ascorbate, 1 mM CaCl2, 30 mM EDTA, 50 mM cysteine, 50 mM DIECA, 1.5% PEG 20000, and 0.1% BSA, kept under nitrogen atmosphere after removing oxygen by boiling), homogenate is filtered (glass wool) and centrifuged, supernatants obtained with both protocols are cleared of low molecular compounds by a Sephadex G25 gel chromatography column [Halbwirth 2009]
Natural substrates and products in Ribes uva-crispa: two different protocols for enzyme preparation from eight fruit species [Halbwirth 2009]; naringenin + O2 + 2-oxoglutarate -> dihydrokaempferol + succinate + CO2 (0.046 nmol 14C-labeled substrate, 3.48 mM 2-oxoglutarate, 5 mM FeSO4 * 7 H2O, buffer (0.1 M Tris/HCl, pH 7.5, containing 0.4% sodium ascorbate)) [Halbwirth 2009]
Substrates and products in Ribes uva-crispa: naringenin + 2-oxoglutarate + O2 -> (2R,3R)-dihydrokaempferol + succinate + CO2 [Halbwirth 2009]
Cofactors in Ribes uva-crispa: 2-oxoglutarate [Halbwirth 2009]; ascorbate [Halbwirth 2009]; heme [Halbwirth 2009]
Metals and ions in Ribes uva-crispa: Fe2+ [Halbwirth 2009]
Specific activity in Ribes uva-crispa: 0.0000079 µmol/min/mg (ripe fruit: 131 nkat/kg total protein (enzyme extraction protocol 2), no activity with enzyme extraction protocol 1) [Halbwirth 2009]; 0.000012 µmol/min/mg (unripe fruit: 196 nkat/kg total protein (enzyme extraction protocol 1)) [Halbwirth 2009]; 0.000062 µmol/min/mg (unripe fruit: 1039 nkat/kg total protein (enzyme extraction protocol 2)) [Halbwirth 2009]; 0.00012 µmol/min/mg (leaves: 1933 nkat/kg total protein (enzyme extraction protocol 2), no activity with enzyme extraction protocol 1) [Halbwirth 2009]
Source tissue in Ribes uva-crispa: fruit (no activity in ripe fruits) [Halbwirth 2009]; fruit (ripe and unripe (50% size, uncolored)) [Halbwirth 2009]; leaf [Halbwirth 2009]; leaf (young, enrolling leaves) [Halbwirth 2009]; protein content of the enzyme in the different plants and tissue preparations obtained with two different protocols [Halbwirth 2009]
Purification in Ribes uva-crispa: shock frozen fruits are ground in a mill, leaves are ground in liquid nitrogen in a mortar, protocol 1: plant material is homogenized in a mortar with quartz sand and Polyclar AT with extraction buffer (0.1 M Tris-HCl, pH 7.5, containing 0.4% sodium ascorbate) and centrifuged, or protocol 2 (optimized for polyphenol-rich tissues): plant material is homogenized with Polyclar AT in a mortar, transferred to a falcon tube containing Dowex in buffer (0.7 M KH2PO4/K2HPO4, pH 8.0, containing 0.4 M sucrose, 0.4 M sodium ascorbate, 1 mM CaCl2, 30 mM EDTA, 50 mM cysteine, 50 mM DIECA, 1.5% PEG 20000, and 0.1% BSA, kept under nitrogen atmosphere after removing oxygen by boiling), homogenate is filtered (glass wool) and centrifuged, supernatants obtained with both protocols are cleared of low molecular compounds by a Sephadex G25 gel chromatography column [Halbwirth 2009]
Substrates and products in Oryza sativa: (2S)-naringenin + 2-oxoglutarate + O2 -> (2R,3R)-dihydrokaempferol + succinate + CO2 [Kim 2008b]; (S)-eriodictyol + 2-oxoglutarate + O2 -> (2R,3R)-dihydroquercetin + succinate + CO2 [Kim 2008b]; 3'-methoxy eriodictyol + 2-oxoglutarate + O2 -> ? + succinate + CO2 [Kim 2008b]; 3'-methoxy eriodictyol + 2-oxoglutarate + O2 -> ? + succinate + CO2 (68% of the activity with eriodictyol) [Kim 2008b]; 4'-methoxy eriodictyol + 2-oxoglutarate + O2 -> ? + succinate + CO2 [Kim 2008b]; 4'-methoxy eriodictyol + 2-oxoglutarate + O2 -> ? + succinate + CO2 (105% of the activity with eriodictyol) [Kim 2008b]
Cofactors in Oryza sativa: ascorbate [Kim 2008b]
Inhibitors (-) in Oryza sativa: EDTA (0.2 M, complete loss of activity; 0.2 M, complete loss of activity; 0.2 M, complete loss of activity) [Kim 2008b]
KM in Oryza sativa: 0.0057 mM for (S)-eriodictyol (pH 8.0, 37°C) [Kim 2008b]; 0.0063 mM for (S)-eriodictyol (pH 8.0, 37°C) [Kim 2008b]; 0.0578 mM for (S)-eriodictyol (pH 8.0, 37°C) [Kim 2008b]
Source tissue in Oryza sativa: seed (highest expression) [Kim 2008b]
Subunits in Oryza sativa: x * 38700, calculated [Kim 2008b]; x * 36800, calculated [Kim 2008b]; x * 42700, calculated [Kim 2008b]
Molecular weight in Oryza sativa: 36800 Da (x * 36800, calculated) [Kim 2008b]; 38700 Da (x * 38700, calculated) [Kim 2008b]; 42700 Da (x * 42700, calculated) [Kim 2008b]
Cloning in Oryza sativa: expression as glutathione S-transferase fusion protein [Kim 2008b]
Natural substrates and products in Prunus cerasus: two different protocols for enzyme preparation from eight fruit species [Halbwirth 2009]; naringenin + O2 + 2-oxoglutarate -> dihydrokaempferol + succinate + CO2 (0.046 nmol 14C-labeled substrate, 3.48 mM 2-oxoglutarate, 5 mM FeSO4 * 7 H2O, buffer (0.1 M Tris/HCl, pH 7.5, containing 0.4% sodium ascorbate)) [Halbwirth 2009]
Substrates and products in Prunus cerasus: naringenin + 2-oxoglutarate + O2 -> (2R,3R)-dihydrokaempferol + succinate + CO2 [Halbwirth 2009]
Cofactors in Prunus cerasus: 2-oxoglutarate [Halbwirth 2009]; ascorbate [Halbwirth 2009]; heme [Halbwirth 2009]
Metals and ions in Prunus cerasus: Fe2+ [Halbwirth 2009]
Specific activity in Prunus cerasus: no activity in leaves, whether with enzyme extraction protocol 1 or 2 [Halbwirth 2009]; 0.00026 µmol/min/mg (unripe fruit: 4400 nkat/kg total protein (enzyme extraction protocol 2), no activity with enzyme extraction protocol 1) [Halbwirth 2009]; 0.0009 µmol/min/mg (ripe fruit: 15072 nkat/kg total protein (enzyme extraction protocol 1)) [Halbwirth 2009]; 0.00094 µmol/min/mg (ripe fruit: 15652 nkat/kg total protein (enzyme extraction protocol 2)) [Halbwirth 2009]
Source tissue in Prunus cerasus: fruit [Halbwirth 2009]; fruit (ripe and unripe (50% size, uncolored)) [Halbwirth 2009]; leaf (young, enrolling leaves) [Halbwirth 2009]; no activity in leaves, protein content of the enzyme in the different plants and tissue preparations obtained with two different protocols [Halbwirth 2009]
Purification in Prunus cerasus: shock frozen fruits are ground in a mill, leaves are ground in liquid nitrogen in a mortar, protocol 1: plant material is homogenized in a mortar with quartz sand and Polyclar AT with extraction buffer (0.1 M Tris-HCl, pH 7.5, containing 0.4% sodium ascorbate) and centrifuged, or protocol 2 (optimized for polyphenol-rich tissues): plant material is homogenized with Polyclar AT in a mortar, transferred to a falcon tube containing Dowex in buffer (0.7 M KH2PO4/K2HPO4, pH 8.0, containing 0.4 M sucrose, 0.4 M sodium ascorbate, 1 mM CaCl2, 30 mM EDTA, 50 mM cysteine, 50 mM DIECA, 1.5% PEG 20000, and 0.1% BSA, kept under nitrogen atmosphere after removing oxygen by boiling), homogenate is filtered (glass wool) and centrifuged, supernatants obtained with both protocols are cleared of low molecular compounds by a Sephadex G25 gel chromatography column [Halbwirth 2009]
Natural substrates and products in Prunus domestica: two different protocols for enzyme preparation from eight fruit species [Halbwirth 2009]; naringenin + O2 + 2-oxoglutarate -> dihydrokaempferol + succinate + CO2 (0.046 nmol 14C-labeled substrate, 3.48 mM 2-oxoglutarate, 5 mM FeSO4 * 7 H2O, buffer (0.1 M Tris/HCl, pH 7.5, containing 0.4% sodium ascorbate)) [Halbwirth 2009]
Substrates and products in Prunus domestica: naringenin + 2-oxoglutarate + O2 -> (2R,3R)-dihydrokaempferol + succinate + CO2 [Halbwirth 2009]
Cofactors in Prunus domestica: 2-oxoglutarate [Halbwirth 2009]; ascorbate [Halbwirth 2009]; heme [Halbwirth 2009]
Metals and ions in Prunus domestica: Fe2+ [Halbwirth 2009]
Specific activity in Prunus domestica: no activity in ripe fruit, whether with enzyme extraction protocol 1 or 2 [Halbwirth 2009]; 0.000019 µmol/min/mg (leaves: 316 nkat/kg total protein (enzyme extraction protocol 1), no activity with enzyme extraction protocol 2) [Halbwirth 2009]; 0.00005 µmol/min/mg (unripe fruit: 833 nkat/kg total protein (enzyme extraction protocol 2), no activity with enzyme extraction protocol 1) [Halbwirth 2009]
Source tissue in Prunus domestica: fruit (no activity in ripe fruits) [Halbwirth 2009]; fruit (ripe and unripe (50% size, uncolored)) [Halbwirth 2009]; leaf [Halbwirth 2009]; leaf (young, enrolling leaves) [Halbwirth 2009]; protein content of the enzyme in the different plants and tissue preparations obtained with two different protocols [Halbwirth 2009]
Purification in Prunus domestica: shock frozen fruits are ground in a mill, leaves are ground in liquid nitrogen in a mortar, protocol 1: plant material is homogenized in a mortar with quartz sand and Polyclar AT with extraction buffer (0.1 M Tris-HCl, pH 7.5, containing 0.4% sodium ascorbate) and centrifuged, or protocol 2 (optimized for polyphenol-rich tissues): plant material is homogenized with Polyclar AT in a mortar, transferred to a falcon tube containing Dowex in buffer (0.7 M KH2PO4/K2HPO4, pH 8.0, containing 0.4 M sucrose, 0.4 M sodium ascorbate, 1 mM CaCl2, 30 mM EDTA, 50 mM cysteine, 50 mM DIECA, 1.5% PEG 20000, and 0.1% BSA, kept under nitrogen atmosphere after removing oxygen by boiling), homogenate is filtered (glass wool) and centrifuged, supernatants obtained with both protocols are cleared of low molecular compounds by a Sephadex G25 gel chromatography column [Halbwirth 2009]
Natural substrates and products in Carthamus tinctorius: a (2S)-flavan-4-one + 2-oxoglutarate + O2 -> a (2R,3R)-dihydroflavonol + succinate + CO2 [Tu 2016]
Substrates and products in Carthamus tinctorius: a (2S)-flavan-4-one + 2-oxoglutarate + O2 -> a (2R,3R)-dihydroflavonol + succinate + CO2 (the 2-oxoglutarate binding site RxS is formed by Arg289 and Ser291) [Tu 2016]; no activity with kaempferol, dihydrokaempferol, quercetin, and dihydroquercetin [Tu 2016]; naringenin + 2-oxoglutarate + O2 -> dihydrokaempferol + succinate + CO2 [Tu 2016]
Metals and ions in Carthamus tinctorius: Fe2+ (dependent on, required for catalysis, the ferrous iron binding site HxDxnH is formed by His78, His121, His211, Asp213, His221, Asp 223, His265, His267, and His279) [Tu 2016]
Function in Carthamus tinctorius: evolution (the enzyme belongs to the Fe2+/2oxoglutarate-dependent dioxygenase superfamily) [Tu 2016]; physiological function (flavanone 3-hydroxylase (F3H) is one of the nuclear enzymes acting at the bifurcation of the flavonoid biosynthetic pathway, initiating catalysis of the 3-hydroxylation of (2S)-flavanones, such as naringenin to dihydroflavonols) [Tu 2016]
Expression in Carthamus tinctorius: up-regulated (the enzyme flavanone 3-hydroxylase is induced by methyl jasmonate. Further metabolite analysis shows the increasing tendency of quinochalcones and flavonols, such as hydroxysafflor yellow A, kaempferol-3-O-beta-D-glucoside, kaempferol-3-O-beta-rutinoside, rutin, carthamin, and luteolin, in the quinochalcone-type safflower line. Also, the accumulation of kaempferol-3-O-beta-rutinoside and kaempferol-3-O-beta-D-glucoside in flavonols-typed safflower line shows enhanced accumulation pattern after methyl jasmonate treatment. Other flavonols, such as kaempferol, dihydrokaempferol and quercetin-3-O-beta-D-glucoside, in flavonols-typed safflower line present downregulation in respons to the methyl jasmonate stimulus) [Tu 2016]
Localisation in Carthamus tinctorius: cytosol [Tu 2016]; subcellular localization study [Tu 2016]; nucleus [Tu 2016]
Source tissue in Carthamus tinctorius: flower (the transcriptome expression of CtF3H shows a diametrically opposed expression pattern in a quinochalcone-type safflower line (with orange-yellow flowers) and a flavonol-type safflower line (with white flowers) under external stimulation by methyl jasmonate (MeJA), which has been identified as an elicitor of flavonoid metabolites. High expression of CtF3H in quinochalcone-type safflower line) [Tu 2016]
Subunits in Carthamus tinctorius: x * 40720, sequence calculation, x * 40000, recombinant detagged enzyme, SDS-PAGE [Tu 2016]
pI in Carthamus tinctorius: 5.57 (sequence calculation) [Tu 2016]
Cloning in Carthamus tinctorius: gene CtF3H, DNA and amino acid sequence determination and analysis, phylogenic analysis, quantitative real-time PCR enzyme expression analysis, functional recombinant expression of MBP-tagged enzyme in Escherichia coli BL21(DE3)pLysS from vector pMAL-C5x leading to production of dihydrokaempferol when naringenin is available the substrate. Recombinant expression of GFP-tagged enzyme in onion cells via transfromation of Agrobacterium tumefaciens strain GV3101, where it is localized both in the nucleus and in the cytosol [Tu 2016]
Purification in Carthamus tinctorius: recombinant MBP-tagged enzyme from Escherichia coli BL21(DE3)pLysS by amylose affinity chromatography [Tu 2016]
Natural substrates and products in Reaumuria trigyna: a (2S)-flavan-4-one + 2-oxoglutarate + O2 -> a (2R,3R)-dihydroflavonol + succinate + CO2 [Zhang 2014]
Function in Reaumuria trigyna: evolution (the enzyme belongs to the 2-oxoglutarate-dependent dioxygenase (2-ODD) family) [Zhang 2014]; the 2S-naringenin substrate binding site of RtF3H1 consists of Ser135, Try149, Val214, Arg299, and Val304 [Zhang 2014]; the 2S-naringenin substrate binding site of RtF3H2 consists of Ser135, Phe149, Ile214, Arg299, and Ala305 [Zhang 2014]; physiological function (the F3H gene, which encodes flavanone-3-hydroxylase, is an essential gene in the flavonoid biosynthetic pathway) [Zhang 2014]
Expression in Reaumuria trigyna: up-regulated (transcript levels of the two F3H genes, RtF3H1 and RtF3H2, are increased in Reaumuria trigyna not only under salt stress but also under drought and cold stresses, and by abscisic acid) [Zhang 2014]
Source tissue in Reaumuria trigyna: root (high transcript levels of gene RtF3H2 in roots and stems) [Zhang 2014]; seedling [Zhang 2014]; stem (high transcript levels of gene RtF3H1 in stems, high transcript levels of gene RtF3H2 in roots and stems) [Zhang 2014]
Subunits in Reaumuria trigyna: x * 39010, sequence calculation [Zhang 2014]; x * 39520, sequence calculation [Zhang 2014]
Cloning in Reaumuria trigyna: gene F3H1, DNA and amino acid sequence determination and analysis, sequence comparisons and phylogenetic analysis, semi-quantitative RT-PCR enzyme expression analysis, functional recombinant expression in Escherichia coli, survival rate of the recombinant Escherichia coli strain expressing RtF3H2 is higher than that of the strain expressing RtF3H1 under salt and drought stresses [Zhang 2014]; gene F3H2, DNA and amino acid sequence determination and analysis, sequence comparisons and phylogenetic analysis, semi-quantitative RT-PCR enzyme expression analysis, functional recombinant expression in Escherichia coli, survival rate of the recombinant Escherichia coli strain expressing RtF3H2 is higher than that of the strain expressing RtF3H1 under salt and drought stresses [Zhang 2014]

Enzyme: EC 1.14.11.9: flavanone 3-dioxygenase.
Protein in Sambucus nigra: elder [Halbwirth 2009]
Names used in Sambucus nigra: FHT [Halbwirth 2009]; flavanone 3-dioxygenase [Halbwirth 2009]; flavanone 3-hydroxylase [Halbwirth 2009]
Protein in Albuca bracteata: A0A482LTA5, A0A482LVU5 [Sun 2019]
Names used in Albuca bracteata: F3H [Sun 2019]; flavanone 3-hydroxylase [Sun 2019]; flavanone 3beta-hydroxylase [Sun 2019]; FLS1 [Sun 2019]; FLS2 [Sun 2019]
Protein in Matthiola incana: studied in [Dangelmayr 1983, Forkmann 1980, Britsch 1993]
Protein in Glycine max: expression is induced by ultraviolet-B irradiation [Kim 2008a]; F3H (Q53B69) (cv. Wye, 33 Chinese soybean accessions including 16 Glycine soja and 17 Glycine max) [Cheng 2009]; gene F3H2, 33 soybean accessions, including 17 cultivars [Cheng 2013]
Names used in Glycine max: F3H [Cheng 2009, Cheng 2013]; flavanone 3-hydroxylase [Cheng 2009, Cheng 2013]
Protein in Camellia sinensis: F3H (Q6DV45) [Singh 2008a, Singh 2008b]; F3H (Q6DV45) (from the tea garden at the CSIR-Institute of Himalayan Bioresource Technology, Palampur) [Mahajan 2014]
Names used in Camellia sinensis: CsF3H [Mahajan 2014]; flavanone 3-hydroxylase [Mahajan 2014]
Protein in Prunus avium: cultivar Augustkirsche, cherry; cv. Augustkirsche [Halbwirth 2009]
Names used in Prunus avium: FHT [Halbwirth 2009]; flavanone 3-dioxygenase [Halbwirth 2009]; flavanone 3-hydroxylase [Halbwirth 2009]
Protein in Ribes uva-crispa: gooseberry [Halbwirth 2009]
Names used in Ribes uva-crispa: FHT [Halbwirth 2009]; flavanone 3-dioxygenase [Halbwirth 2009]; flavanone 3-hydroxylase [Halbwirth 2009]
Protein in Oryza sativa: F3H-3 (Q7XR84), F3H-2 (Q8W2X5) (isoform OsF3H-1; F3H-3 (Q7XR84): isoform OsF3H-3; F3H-2 (Q8W2X5): isoform OsF3H-2) [Kim 2008b]
Protein in Prunus cerasus: cultivar Pandy 114, sour cherry; cv. Pandy 114 [Halbwirth 2009]
Names used in Prunus cerasus: FHT [Halbwirth 2009]; flavanone 3-dioxygenase [Halbwirth 2009]; flavanone 3-hydroxylase [Halbwirth 2009]
Protein in Prunus domestica: plum [Halbwirth 2009]
Names used in Prunus domestica: FHT [Halbwirth 2009]; flavanone 3-dioxygenase [Halbwirth 2009]; flavanone 3-hydroxylase [Halbwirth 2009]
Protein in Carthamus tinctorius: M9MTF3 (a quinochalcone-type safflower line with orange-yellow flowers and a flavonol-type safflower line with white flowers, i.e. ZHH0119 line and XHH007 line, respectively) [Tu 2016]
Names used in Carthamus tinctorius: CtF3H [Tu 2016]; F3H [Tu 2016]; flavanone 3-hydroxylase [Tu 2016]
Protein in Reaumuria trigyna: F3H2 (W0S9B2), F3H1 (W0SDE6) (F3H2 (W0S9B2): collected from the Eastern Alxa-Western Ordos area in Inner Mongolia, China; F3H1 (W0SDE6): collected from the Eastern Alxa-Western Ordos area in Inner Mongolia, China) [Zhang 2014]
Names used in Reaumuria trigyna: F3H1 [Zhang 2014]; F3H2 [Zhang 2014]; flavanone-3-hydroxylase [Zhang 2014]; RtF3H1 [Zhang 2014]; RtF3H2 [Zhang 2014]

References:
[Dangelmayr 1983] Dangelmayr, B.; Stotz, G.; Spribille, R.; Forkmann, G. Relationship between flower development, anthocyanin accumulation and activity of enzymes involved in flavonoid biosynthesis in Matthiola incana R.Br. (1983), Z. Naturforsch. C, 38, 551-555.
[Forkmann 1980] Forkmann, G.; Heller, W.; Grisebach, H. Anthocyanin biosynthesis in flowers of Matthiola incana flavanone 3- and flavonoid 3'-hydroxylases (1980), Z. Naturforsch. C, 35, 691-695.
[Britsch 1993] Britsch, L.; Dedio, J.; Saedler, H.; Forkmann, G. Molecular characterization of flavanone 3 beta-hydroxylases. Consensus sequence, comparison with related enzymes and the role of conserved histidine residues (1993), Eur. J. Biochem., 217, 745-754.
[Kim 2008a] Kim, B.G.; Kim, J.H.; Kim, J.; Lee, C.; Ahn, J.H. Accumulation of flavonols in response to ultraviolet-B irradiation in soybean is related to induction of flavanone 3-beta-hydroxylase and flavonol synthase (2008), Mol. Cells, 25, 247-252.
[Kim 2008b] Kim, J.H.; Lee, Y.J.; Kim, B.G.; Lim, Y.; Ahn, J.H. Flavanone 3beta-hydroxylases from rice: key enzymes for favonol and anthocyanin biosynthesis (2008), Mol. Cell, 25, 312-316.
[Singh 2008a] Singh, K.; Rani, A.; Kumar, S.; Sood, P.; Mahajan, M.; Yadav, S.K.; Singh, B.; Ahuja, P.S. An early gene of the flavonoid pathway, flavanone 3-hydroxylase, exhibits a positive relationship with the concentration of catechins in tea (Camellia sinensis) (2008), Tree Physiol., 28, 1349-1356.
[Halbwirth 2009] Halbwirth, H.; Waldner, I.; Miosic, S.; Ibanez, M.; Costa, G.; Stich, K. Measuring flavonoid enzyme activities in tissues of fruit species (2009), J. Agric. Food Chem., 57, 4983-4987.
[Cheng 2009] Cheng, H.; Yang, H.; Zhang, D.; Gai, J.; Yu, D. Polymorphisms of soybean isoflavone synthase and flavanone 3-hydroxylase genes are associated with soybean mosaic virus resistance (2009), Mol. Breed., 25, 13-24.
[Cheng 2013] Cheng, H.; Wang, J.; Chu, S.; Yan, H.L.; Yu, D. Diversifying selection on flavanone 3-hydroxylase and isoflavone synthase genes in cultivated soybean and its wild progenitors (2013), PLoS ONE, 8, e54154.
[Zhang 2014] Zhang, H.; Zhao, L.; Wang, J.; Zheng, L.; Dang, Z.; Wang, Y. Cloning and functional analysis of two flavanone-3-hydroxylase genes from Reaumuria trigyna (2014), Acta Physiol. Plant., 36, 1221-1229 .
[Tu 2016] Tu, Y.; Liu, F.; Guo, D.; Fan, L.; Zhu, Z.; Xue, Y.; Gao, Y.; Guo, M. Molecular characterization of flavanone 3-hydroxylase gene and flavonoid accumulation in two chemotyped safflower lines in response to methyl jasmonate stimulation (2016), BMC Plant Biol., 16, 132 .
[Mahajan 2014] Mahajan, M.; Yadav, S.K. Overexpression of a tea flavanone 3-hydroxylase gene confers tolerance to salt stress and Alternaria solani in transgenic tobacco (2014), Plant Mol. Biol., 85, 551-573 .
[Singh 2008b] Singh, K.; Rani, A.; Kumar, S.; Sood, P.; Mahajan, M.; Yadav, S.K.; Singh, B.; Ahuja, P.S. An early gene of the flavonoid pathway, flavanone 3-hydroxylase, exhibits a positive relationship with the concentration of catechins in tea (Camellia sinensis) (2008), Tree Physiol., 28, 1349-1356 .
[Sun 2019] Sun, Y.J.; He, J.M.; Kong, J.Q. Characterization of two flavonol synthases with iron-independent flavanone 3-hydroxylase activity from Ornithogalum caudatum Jacq (2019), BMC Plant Biol., 19, 195 .